A KEGG BRITE hierarchy

[Cytochrome P450, animal type]
CYP1 family
  K07408 CYP1A1; cytochrome P450 family 1 subfamily A1 [EC:1.14.14.1]
  K07409 CYP1A2; cytochrome P450 family 1 subfamily A2 [EC:1.14.14.1]
  K24532 CYP1A; cytochrome P450 family 1 subfamily A [EC:1.14.-.-]
  K07410 CYP1B1; cytochrome P450 family 1 subfamily B1 [EC:1.14.14.1]
  K17812 CYP1C; cytochrome P450 family 1 subfamily C
  K17813 CYP1D; cytochrome P450 family 1 subfamily D
  K17814 CYP1; cytochrome P450 family 1, invertebrate
CYP2 family
  K17683 CYP2A6; cytochrome P450 family 2 subfamily A6 [EC:1.14.14.-]
  K17685 CYP2A13; cytochrome P450 family 2 subfamily A13 [EC:1.14.14.1]
  K07411 CYP2A; cytochrome P450 family 2 subfamily A [EC:1.14.14.1]
  K17709 CYP2B6; cytochrome P450 family 2 subfamily B6 [EC:1.14.14.-]
  K07412 CYP2B; cytochrome P450 family 2 subfamily B [EC:1.14.14.1]
  K17718 CYP2C8; cytochrome P450 family 2 subfamily C8 [EC:1.14.14.1]
  K17719 CYP2C9; cytochrome P450 family 2 subfamily C9 [EC:1.14.14.51 1.14.14.52 1.14.14.53 1.14.14.-]
  K17720 CYP2C18; cytochrome P450 family 2 subfamily C18 [EC:1.14.14.1]
  K17721 CYP2C19; cytochrome P450 family 2 subfamily C19 [EC:1.14.14.51 1.14.14.52 1.14.14.53 1.14.14.75 1.14.14.-]
  K07413 CYP2C; cytochrome P450 family 2 subfamily C [EC:1.14.14.1]
  K17712 CYP2D6; cytochrome P450 family 2 subfamily D6 [EC:1.14.14.1]
  K07414 CYP2D; cytochrome P450 family 2 subfamily D [EC:1.14.14.1]
  K07415 CYP2E1; cytochrome P450 family 2 subfamily E1 [EC:1.14.14.-]
  K07416 CYP2F; cytochrome P450 family 2 subfamily F [EC:1.14.14.1]
  K07417 CYP2G1; cytochrome P450 family 2 subfamily G1
  K17853 CYP2H; cytochrome P450 family 2 subfamily H
  K07418 CYP2J; cytochrome P450 family 2 subfamily J [EC:1.14.14.1 1.14.14.73 1.14.14.74 1.14.14.75]
  K17854 CYP2K; cytochrome P450 family 2 subfamily K [EC:1.14.-.-]
  K07419 CYP2R1; vitamin D 25-hydroxylase [EC:1.14.14.24]
  K07420 CYP2S1; cytochrome P450 family 2 subfamily S1 [EC:1.14.14.1]
  K07422 CYP2U1; long-chain fatty acid omega-monooxygenase [EC:1.14.14.80]
  K07423 CYP2W1; cytochrome P450 family 2 subfamily W1 [EC:1.14.14.-]
  K17852 CYP2AA; cytochrome P450 family 2 subfamily AA
CYP3 family
  K17689 CYP3A4; cytochrome P450 family 3 subfamily A4 [EC:1.14.13.32 1.14.14.55 1.14.14.56 1.14.14.57 1.14.14.73 1.14.14.-]
  K17690 CYP3A5; cytochrome P450 family 3 subfamily A5 [EC:1.14.14.1]
  K17691 CYP3A7; cytochrome P450 family 3 subfamily A7 [EC:1.14.14.1]
  K17692 CYP3A43; cytochrome P450 family 3 subfamily A43 [EC:1.14.14.1]
  K07424 CYP3A; cytochrome P450 family 3 subfamily A [EC:1.14.14.1]
CYP4 family
  K17687 CYP4A11; cytochrome P450 family 4 subfamily A11 [EC:1.14.14.1]
  K18228 CYP4A21; taurochenodeoxycholate 6alpha-hydroxylase [EC:1.14.14.57]
  K07425 CYP4A; long-chain fatty acid omega-monooxygenase [EC:1.14.14.80]
  K07426 CYP4B1; cytochrome P450 family 4 subfamily B1 [EC:1.14.14.1]
  K17726 CYP4F2_3; phylloquinone omega-hydroxylase / docosahexaenoic acid omega-hydroxylase / leukotriene-B4 20-monooxygenase [EC:1.14.14.78 1.14.14.79 1.14.14.94]
  K17728 CYP4F8; cytochrome P450 family 4 subfamily F8 [EC:1.14.14.1]
  K17729 CYP4F11; cytochrome P450 family 4 subfamily F11 [EC:1.14.14.1 1.14.14.78]
  K17730 CYP4F12; cytochrome P450 family 4 subfamily F12 [EC:1.14.14.1]
  K17731 CYP4F22; ultra-long-chain fatty acid omega-hydroxylase [EC:1.14.14.177]
  K00490 CYP4F; cytochrome P450 family 4 subfamily F [EC:1.14.14.1]
  K07427 CYP4V; docosahexaenoic acid omega-hydroxylase [EC:1.14.14.79]
  K07428 CYP4X; cytochrome P450 family 4 subfamily X [EC:1.14.14.1]
  K07429 CYP4Z; cytochrome P450 family 4 subfamily Z [EC:1.14.14.1]
  K15001 CYP4; cytochrome P450 family 4 [EC:1.14.-.-]
CYP5 family
  K01832 TBXAS1, CYP5A; thromboxane-A synthase [EC:5.3.99.5]
CYP6 family
  K14999 CYP6; cytochrome P450 family 6 [EC:1.14.-.-]
CYP7 family
  K00489 CYP7A1; cholesterol 7alpha-monooxygenase [EC:1.14.14.23]
  K07430 CYP7B; 25/26-hydroxycholesterol 7alpha-hydroxylase [EC:1.14.14.29]
CYP8 family
  K01831 PTGIS, CYP8A; prostacyclin synthase [EC:5.3.99.4]
  K07431 CYP8B1; sterol 12-alpha-hydroxylase [EC:1.14.14.139]
CYP9 family
  K21069 CYP9T2_3; ipsdienol synthase [EC:1.14.14.31]
  K15003 CYP9; cytochrome P450 family 9 [EC:1.14.-.-]
CYP10 family
  K17088 CYP10; cytochrome P450 family 10
CYP11 family
  K00498 CYP11A; cholesterol monooxygenase (side-chain-cleaving) [EC:1.14.15.6]
  K00497 CYP11B1; steroid 11beta-monooxygenase [EC:1.14.15.4]
  K07433 CYP11B2; steroid 11beta-monooxygenase / corticosterone 18-monooxygenase [EC:1.14.15.4 1.14.15.5]
CYP12 family
  K15004 CYP12; cytochrome P450 family 12 [EC:1.14.-.-]
CYP13 family
  K17861 CYP13; cytochrome P450 family 13
CYP15 family
  K14937 CYP15A1_C1; methyl farnesoate epoxidase / farnesoate epoxidase [EC:1.14.14.127 1.14.14.128]
CYP17 family
  K00512 CYP17A; steroid 17alpha-monooxygenase / 17alpha-hydroxyprogesterone deacetylase [EC:1.14.14.19 1.14.14.32]
CYP18 family
  K14985 CYP18A1; 26-hydroxylase [EC:1.14.-.-]
CYP19 family
  K07434 CYP19A; aromatase [EC:1.14.14.14]
CYP20 family
  K07435 CYP20A; cytochrome P450 family 20 subfamily A [EC:1.14.-.-]
CYP21 family
  K00513 CYP21A; steroid 21-monooxygenase [EC:1.14.14.16]
CYP23 family
  K17946 CYP23A; cytochrome P450 family 23 subfamily A
CYP24 family
  K07436 CYP24A1; vitamin D3 24-hydroxylase [EC:1.14.15.16]
CYP26 family
  K07437 CYP26A; cytochrome P450 family 26 subfamily A [EC:1.14.14.-]
  K12664 CYP26B; cytochrome P450 family 26 subfamily B [EC:1.14.14.-]
  K12665 CYP26C; cytochrome P450 family 26 subfamily C [EC:1.14.14.-]
CYP27 family
  K00488 CYP27A1; cholestanetriol 26-monooxygenase [EC:1.14.15.15]
  K07438 CYP27B1; calcidiol 1-monooxygenase (25-hydroxyvitamin D3 1alpha-hydroxylase) [EC:1.14.15.18]
  K17951 CYP27C1; all-trans-retinol 3,4-desaturase [EC:1.14.19.53]
CYP29 family
  K17952 CYP29A; cytochrome P450 family 29 subfamily A
CYP31 family
  K17953 CYP31A; cytochrome P450 family 31 subfamily A [EC:1.14.-.-]
CYP36 family
  K17958 CYP36A1; cytochrome P450 family 36 subfamily A1
CYP39 family
  K07439 CYP39A1; 24-hydroxycholesterol 7alpha-hydroxylase [EC:1.14.14.26]
CYP46 family
  K07440 CYP46A1; cholesterol 24-hydroxylase [EC:1.14.14.25]
CYP49 family
  K17960 CYP49A; cytochrome P450 family 49 subfamily A
CYP51 family
  K05917 CYP51; sterol 14alpha-demethylase [EC:1.14.14.154 1.14.15.36]
CYP302 family
  K10721 DIB, CYP302A1; 3-dehydro-2,22-dideoxyecdysone 22-hydroxylase [EC:1.14.15.44]
CYP306 family
  K10720 PHM, CYP306A1; ecdysteroid 25-hydroxylase [EC:1.14.-.-]
CYP307 family
  K14939 SPO, SPOK, CYP307A; cytochrome P450 family 307 subfamily A
CYP314 family
  K10723 SHD, CYP314A1; ecdysone 20-monooxygenase [EC:1.14.99.22]
CYP315 family
  K10722 SAD, CYP315A1; ecdysteroid 2-hydroxylase [EC:1.14.-.-]
CYP521 family
  K23813 CYP521A1; cytochrome P450 family 521 subfamily A1 [EC:1.14.-.-]
CYP3201 family
  K22880 CYP3201B1; phenylacetonitrile alpha-monooxygenase [EC:1.14.14.77]

[Cytochrome P450, plant type]
CYP71 family
  K20617 CYP71A; cytochrome P450 family 71 subfamily A
  K11868 CYP71A13; indoleacetaldoxime dehydratase [EC:4.8.1.3]
  K23805 CYP71A16; marneral oxidase [EC:1.14.-.-]
  K21714 CYP71AJ1; psoralen synthase [EC:1.14.14.141]
  K21715 CYP71AJ4; angelicin synthase [EC:1.14.14.148]
  K00495 CYP71AN24; phenylacetaldehyde oxime monooxygenase [EC:1.14.14.44]
  K29093 CYP71AT148, JMH; jasmone hydroxylase
  K21716 CYP71AV1; amorpha-4,11-diene 12-monooxygenase [EC:1.14.14.114]
  K23494 CYP71AY1; alstonine synthase [EC:1.14.14.-]
  K25523 CYP71AZ; cytochrome P450 family 71 subfamily AZ [EC:1.14.14.-]
  K20559 CYP71B15; dihydrocamalexate/camalexin synthase [EC:1.14.19.52]
  K01773 CYP71B40_41; aldoxime dehydratase [EC:4.99.1.-]
  K21717 CYP71BA1; alpha-humulene 10-hydroxylase [EC:1.14.14.113]
  K23806 CYP71BE5; alpha-guaiene 2-oxidase
  K22634 CYP71BE52; salviol synthase [EC:1.14.14.62]
  K20560 CYP71BJ1; tabersonine/lochnericine 19-hydroxylase
  K20767 CYP71BL1; germacrene A acid 8beta-hydroxylase [EC:1.14.14.168]
  K20561 CYP71BL2; costunolide synthase [EC:1.14.14.150]
  K23177 CYP71BL6; germacrene A acid 8beta-hydroxylase / 8-epi-inunolide synthase [EC:1.14.14.168 1.14.14.170]
  K29096 CYP71BZ1, CHH; chrysanthemol 10-hydroxylase
  K13225 BX4, CYP71C1, CYP71C6; 3-hydroxyindolin-2-one monooxygenase [EC:1.14.14.109]
  K13224 BX3, CYP71C2, CYP71C7; indolin-2-one monooxygenase [EC:1.14.14.157]
  K13226 BX5, CYP71C3, CYP71C8; 2-hydroxy-1,4-benzoxazin-3-one monooxygenase [EC:1.14.14.110]
  K13223 BX2, CYP71C4, CYP71C9; indole-2-monooxygenase [EC:1.14.14.153]
  K21205 CYP71CU1; bursehernin 5'-monooxygenase [EC:1.14.14.131]
  K22365 CYP71D1; tabersonine 3-oxygenase [EC:1.14.14.50]
  K13267 CYP71D9, F6H; flavonoid 6-hydroxylase [EC:1.14.13.-]
  K12696 CYP71D12; tabersonine 16-hydroxylase [EC:1.14.14.103]
  K15089 CYP71D13_15_95; (S)-limonene 3-monooxygenase [EC:1.14.14.99]
  K07381 CYP71D18; (S)-limonene 6-monooxygenase [EC:1.14.14.51]
  K15805 EAH, CYP71D20; 5-epiaristolochene 1,3-dihydroxylase [EC:1.14.14.149]
  K15472 CYP71D55; premnaspirodiene oxygenase [EC:1.14.14.151]
  K23807 CYP71D353; cytochrome P450 family 71 subfamily D353
  K23178 CYP71DD6; eupatolide synthase [EC:1.14.14.169]
  K13029 CYP71E1; 4-hydroxyphenylacetaldehyde oxime monooxygenase [EC:1.14.14.37]
  K16265 CYP71E7; (E)-2-methylbutanal oxime monooxygenase [EC:1.14.14.41]
  K24541 CYP71P1; tryptamine 5-hydroxylase [EC:1.14.14.186]
  K16083 CYP71Z6; ent-isokaurene hydroxylase [EC:1.14.14.76]
  K21291 CYP71Z7; ent-cassadiene hydroxylase [EC:1.14.14.69]
  K23134 CYP71Z16_18; dolabradiene monooxygenase / zealexin A1 synthase [EC:1.14.14.159 1.14.14.160]
CYP72 family
  K13400 CYP72A1; secologanin synthase [EC:1.14.19.62]
  K24179 CYP72A61; cytochrome P450 family 72 subfamily A61 [EC:1.14.14.-]
  K23808 CYP72A67; cytochrome P450 family 72 subfamily A67 [EC:1.14.13.-]
  K23809 CYP72A68; cytochrome P450 family 72 subfamily A68 [EC:1.14.14.-]
  K17873 CYP72A; 11-oxo-beta-amyrin 30-oxidase [EC:1.14.14.115]
  K25489 PGA2, CYP72A188; cholesterol 22-hydroxylase [EC:1.14.14.-]
  K25490 PGA1, CYP72A208; 22-hydroxycholesterol 26-hydroxylase [EC:1.14.14.-]
  K23276 CYP72A224; 7-deoxyloganate 7-hydroxylase [EC:1.14.14.85]
  K15638 CYP72C1, SOB7; cytochrome P450 family 72 subfamily C1
CYP73 family
  K00487 CYP73A; trans-cinnamate 4-monooxygenase [EC:1.14.14.91]
CYP74 family
  K01723 AOS,CYP74A; hydroperoxide dehydratase [EC:4.2.1.92]
  K10528 HPL, CYP74B24; hydroperoxide lyase [EC:4.1.2.-]
  K17874 CYP74D, DES; 9-divinyl ether synthase [EC:4.2.1.121]
  K27600 CYP74M3; etheroleic acid synthase [EC:4.2.1.183]
CYP75 family
  K13083 CYP75A; flavonoid 3',5'-hydroxylase [EC:1.14.14.81]
  K05280 CYP75B1; flavonoid 3'-monooxygenase [EC:1.14.14.82]
CYP76 family
  K20618 CYP76A26; nepetalactol monooxygenase [EC:1.14.14.161]
  K20564 CYP76AA25; cytochrome P450 family 76 subfamily AA25
  K26037 CYP76AD1; tyrosine hydroxylase / L-DOPA oxygenase [EC:1.14.-.-]
  K29214 CYP76AD131; tyramine/3-methoxytyramine hydroxylase [EC:1.14.-.-]
  K20513 CYP76AH1; ferruginol synthase [EC:1.14.14.175]
  K22635 CYP76AH3; ferruginol monooxygenase / sugiol synthase [EC:1.14.14.60 1.14.14.65]
  K22636 CYP76AH24; ferruginol synthase / ferruginol monooxygenase [EC:1.14.14.175 1.14.14.60]
  K22637 CYP76AK1; 11-hydroxysugiol 20-monooxygenase [EC:1.14.14.67]
  K22638 CYP76AK6; carnosic acid synthase [EC:1.14.14.61]
  K22983 CYP76A; cytochrome P450 family 76 subfamily A
  K13404 CYP76B1; 7-ethoxycoumarin O-deethylase [EC:1.14.-.-]
  K15099 CYP76B6, G10H; geraniol 8-hydroxylase [EC:1.14.14.83]
  K24441 CYP76B74; geranylhydroquinone 3''-hydroxylase [EC:1.14.14.174]
  K20556 CYP76C; cytochrome P450 family 76 subfamily C
  K23810 CYP76F14; (E)-8-carboxylinalool synthase [EC:1.14.14.-]
  K25522 CYP76F112; marmesin synthase [EC:1.14.14.66]
  K21718 CYP76M6; oryzalexin E synthase [EC:1.14.14.122]
  K16084 CYP76M7_8; ent-cassa-12,15-diene 11-hydroxylase / oryzalexin D synthase [EC:1.14.14.112 1.14.14.123]
CYP77 family
  K21995 CYP77A; cytochrome P450 family 77 subfamily A [EC:1.14.-.-]
CYP78 family
  K20619 CYP78A; cytochrome P450 family 78 subfamily A
CYP79 family
  K13027 CYP79A1; tyrosine N-monooxygenase [EC:1.14.14.36]
  K12153 CYP79A2; phenylalanine N-monooxygenase [EC:1.14.14.40]
  K11812 CYP79B1_2; tryptophan N-monooxygenase [EC:1.14.14.156]
  K11813 CYP79B3; tryptophan N-monooxygenase [EC:1.14.14.156]
  K13401 CYP79D1_2; valine N-monooxygenase [EC:1.14.14.38]
  K14984 CYP79D3_4; isoleucine N-monooxygenase [EC:1.14.14.39]
  K20785 CYP79E1_2; tyrosine N-monooxygenase [EC:1.14.14.36]
  K12154 CYP79F1; homomethionine N-monooxygenase [EC:1.14.14.42]
  K12155 CYP79F2; homomethionine N-monooxygenase [EC:1.14.14.42]
CYP80 family
  K13387 CYP80A1; berbamunine synthase [EC:1.14.19.66]
  K13385 CYP80B1; N-methylcoclaurine 3'-monooxygenase [EC:1.14.14.102]
  K25584 CYP80F1; littorine mutase [EC:1.14.14.195]
  K13389 CYP80G2; (S)-corytuberine synthase [EC:1.14.19.51]
CYP81 family
  K28354 CYP81AN15; ecgonone synthase [EC:1.14.14.194]
  K20620 CYP81B1; fatty acid hydroxylase
  K24542 CYP81D; cytochrome P450 family 81 subfamily D
  K13260 CYP81E; isoflavone/4'-methoxyisoflavone 2'-hydroxylase [EC:1.14.14.90 1.14.14.89]
  K22932 CYP81E9; isoflavone 3'-hydroxylase [EC:1.14.14.88]
  K00517 CYP81F; indol-3-yl-methylglucosinolate hydroxylase [EC:1.14.-.-]
  K22995 CYP81Q; (+)-piperitol/(+)-sesamin synthase [EC:1.14.19.74]
  K25487 CYP81Q58; 19-hydroxycucurbitadienol 25-hydroxylase [EC:1.14.14.-]
  K25488 CYP81Q59; 11-carbonyl-20beta-hydroxycucurbitadienol 2-hydroxylase [EC:1.14.14.-]
CYP82 family
  K13405 CYP82B1; (S)-N-methylcoclaurine 3'-hydroxylase
  K23137 CYP82C2; indole-3-carbonyl nitrile 4-hydroxylase [EC:1.14.14.165]
  K23136 CYP82C4; fraxetin 5-hydroxylase [EC:1.14.14.164]
  K21206 CYP82D61; (-)-4'-demethyl-deoxypodophyllotoxin 4-hydroxylase [EC:1.14.14.132]
  K25580 CYP82E; nicotine N-demethylase
  K17961 CYP82G1; trimethyltridecatetraene/dimethylnonatriene synthase [EC:1.14.14.58 1.14.14.59]
  K25581 CYP82M3; ecgonone synthase [EC:1.14.14.194]
  K21693 CYP82N2_3; protopine 6-monooxygenase [EC:1.14.14.98]
  K21692 CYP82N4; methyltetrahydroprotoberberine 14-monooxygenase [EC:1.14.14.97]
  K29094 CYP82Q3, PYS; pyrethrolone synthase
  K22096 CYP82X1; (13S,14R)-13-O-acetyl-1-hydroxy-N-methylcanadine 8-hydroxylase [EC:1.14.14.167]
  K22094 CYP82X2; (S)-1-hydroxy-N-methylcanadine 13-hydroxylase [EC:1.14.14.163]
  K20621 CYP82Y1; (S)-N-methylcanadine 1-hydroxylase [EC:1.14.14.166]
CYP83 family
  K12156 CYP83A1; (methylthio)alkanaldoxime N-monooxygenase [EC:1.14.14.43]
  K11818 CYP83B1; aromatic aldoxime N-monooxygenase [EC:1.14.14.45]
CYP84 family
  K09755 CYP84A, F5H; ferulate-5-hydroxylase [EC:1.14.-.-]
CYP85 family
  K09590 CYP85A1, BR6OX1; brassinosteroid 6-oxygenase [EC:1.14.14.179]
  K12640 CYP85A2, BR6OX2; brassinosteroid 6-oxygenase / brassinolide synthase [EC:1.14.14.179 1.14.14.180]
  K25959 CYP85A3; brassinosteroid 6-oxygenase / brassinolide synthase [EC:1.14.14.179 1.14.14.180]
CYP86 family
  K15401 CYP86A1; long-chain fatty acid omega-monooxygenase [EC:1.14.14.80]
  K15398 CYP86A4S; fatty acid omega-hydroxylase [EC:1.14.-.-]
  K20544 CYP86A22; long-chain acyl-CoA omega-monooxygenase [EC:1.14.14.129]
  K15402 CYP86B1; fatty acid omega-hydroxylase [EC:1.14.-.-]
CYP87 family
  K20622 CYP87D16; beta-amyrin 16alpha-hydroxylase [EC:1.14.14.171]
  K25060 CYP87D18_20; cucurbitadienol 11-hydroxylase / 11-oxocucurbitadienol 20-hydroxylase [EC:1.14.14.71 1.14.14.-]
CYP88 family
  K04123 KAO, CYP88A; ent-kaurenoic acid monooxygenase [EC:1.14.14.107]
  K17875 CYP88D6; beta-amyrin 11-oxidase [EC:1.14.14.152]
  K25486 CYP88L2; cucurbitadienol 19-hydroxylase [EC:1.14.14.-]
CYP89 family
  K24184 CYP89A; cytochrome P450 family 89 subfamily A [EC:1.14.-.-]
  K24187 CYP89A9; cytochrome P450 family 89 subfamily A9 [EC:1.14.-.-]
CYP90 family
  K09588 CYP90A1, CPD; 3beta,22alpha-dihydroxysteroid 3-dehydrogenase [EC:1.14.19.79]
  K09587 CYP90B, DWF4; steroid 22S-hydroxylase [EC:1.14.14.178]
  K12637 CYP90C1, ROT3; 3-epi-6-deoxocathasterone 23-monooxygenase [EC:1.14.14.147]
  K12638 CYP90D1; 3-epi-6-deoxocathasterone 23-monooxygenase [EC:1.14.14.147]
  K09589 CYP90D2, D2; steroid 3-oxidase [EC:1.14.-.-]
CYP92 family
  K20623 CYP92A6; typhasterol/6-deoxotyphasterol 2alpha-hydroxylase
  K22639 CYP92C5; trimethyltridecatetraene/dimethylnonatriene synthase [EC:1.14.14.58 1.14.14.59]
  K22640 CYP92C6; trimethyltridecatetraene synthase [EC:1.14.14.58]
CYP93 family
  K13261 CYP93A1; 3,9-dihydroxypterocarpan 6a-monooxygenase [EC:1.14.14.93]
  K24188 CYP93A; cytochrome P450 family 93 subfamily A [EC:1.14.-.-]
  K13406 CYP93B1; flavanone 2-hydroxylase [EC:1.14.14.162]
  K23179 CYP93B2_16; flavone synthase II [EC:1.14.19.76]
  K13257 CYP93C; 2-hydroxyisoflavanone synthase [EC:1.14.14.87]
  K15814 CYP93E1; beta-amyrin 24-hydroxylase [EC:1.14.14.134]
  K23180 CYP93G1; flavone synthase II [EC:1.14.19.76]
  K23135 CYP93G2; flavanone 2-hydroxylase [EC:1.14.14.162]
CYP94 family
  K13407 CYP94A1; fatty acid omega-hydroxylase [EC:1.14.-.-]
  K20768 CYP94A2; cytochrome P450 family 94 subfamily A2
  K20769 CYP94A5; fatty acid omega-hydroxylase [EC:1.14.-.-]
  K20665 CYP94B; jasmonoyl-L-amino acid 12-hydroxylase [EC:1.14.14.48]
  K20624 CYP94C1; 12-hydroxyjasmonoyl-L-amino acid 12-hydroxylase / fatty acid hydroxylase [EC:1.14.14.49]
CYP96 family
  K15405 MAH1, CYP96A15; midchain alkane hydroxylase
  K21208 CYP96T1; noroxomaritidine synthase [EC:1.14.19.50 1.14.19.-]
CYP97 family
  K15747 LUT5, CYP97A3; beta-ring hydroxylase [EC:1.14.-.-]
  K24543 CYP97B3; cytochrome P450 family 97 subfamily B polypeptide 3
  K09837 LUT1, CYP97C1; carotenoid epsilon hydroxylase [EC:1.14.14.158]
CYP98 family
  K09754 CYP98A, C3'H; 5-O-(4-coumaroyl)-D-quinate 3'-monooxygenase [EC:1.14.14.96]
  K15506 CYP98A8; cytochrome P450 family 98 subfamily A8 [EC:1.14.13.-]
  K23662 CYP98A9; cytochrome P450 family 98 subfamily A9 [EC:1.14.13.-]
CYP99 family
  K16085 CYP99A2_3; 9beta-pimara-7,15-diene oxidase [EC:1.14.14.111]
CYP701 family
  K04122 GA3, CYP701; ent-kaurene oxidase [EC:1.14.14.86]
  K21719 CYP701A8; ent-sandaracopimaradiene 3-hydroxylase / syn-pimaradiene 3-monooxygenase [EC:1.14.14.70 1.14.14.68]
CYP703 family
  K20496 CYP703A2; laurate 7-monooxygenase [EC:1.14.14.130]
CYP704 family
  K20495 CYP704B1; long-chain fatty acid omega-monooxygenase [EC:1.14.14.80]
CYP705 family
  K23814 CYP705A; cytochrome P450 family 705 subfamily A [EC:1.14.-.-]
  K22811 CYP705A5; thalian-diol desaturase
CYP706 family
  K20770 CYP706B1; (+)-delta-cadinene 8-hydroxylase [EC:1.14.-.-]
CYP707 family
  K09843 CYP707A; (+)-abscisic acid 8'-hydroxylase [EC:1.14.14.137]
CYP708 family
  K22812 CYP708A2; thalianol hydroxylase
CYP709 family
  K20660 CYP709; cytochrome P450 family 709
CYP710 family
  K09832 CYP710A; sterol 22-desaturase [EC:1.14.19.41]
CYP711 family
  K20771 CYP711A1; carlactone C-19 oxidase [EC:1.14.-.-]
CYP714 family
  K20661 CYP714A1; cytochrome P450 family 714 subfamily A1
  K20662 CYP714A2; gibberellin 13-/12alpha-oxidase [EC:1.14.-.-]
  K20666 CYP714B; gibberellin 13-oxidase [EC:1.14.-.-]
  K24544 CYP714C; cytochrome P450 family 714 subfamily C
  K20663 CYP714D1; gibberellin 16alpha,17-epoxidase [EC:1.14.-.-]
  K26482 CYP714E52; echinocystic acid C23-oxidase
CYP716 family
  K20664 CYP716A14; cytochrome P450 family 716 subfamily A14 [EC:1.14.-.-]
  K20545 CYP716A47, PPDS; dammarenediol 12-hydroxylase [EC:1.14.14.120]
  K20546 CYP716A53; protopanaxadiol 6-hydroxylase [EC:1.14.14.121]
  K22620 CYP716A141; beta-amyrin 16beta-monooxygenase [EC:1.14.14.63]
  K26481 CYP716A297; oleanolic acid C16alpha-oxidase
  K20667 CYP716A; beta-amyrin 28-monooxygenase [EC:1.14.14.126]
  K22621 CYP716E26; beta-amyrin 6beta-monooxygenase [EC:1.14.14.64]
CYP719 family
  K13395 CYP719A1_2_3_13; (S)-stylopine/(S)-canadine/(S)-nandinine synthase [EC:1.14.19.64 1.14.19.68 1.14.19.73]
  K21070 CYP719A14; (S)-cheilanthifoline synthase [EC:1.14.19.65]
  K21207 CYP719A23_24; (-)-pluviatolide synthase [EC:1.14.19.72]
  K28806 CYP719A37; piperic acid synthase [EC:1.14.19.-]
  K13391 CYP719B1; salutaridine synthase [EC:1.14.19.67]
CYP720 family
  K14040 CYP720B, PTAO; abieta-7,13-dien-18-ol hydroxylase [EC:1.14.14.145]
CYP722 family
  K28537 CYP722C; 5-deoxystrigol synthase
CYP724 family
  K12639 CYP724, D11; steroid 22S-hydroxylase [EC:1.14.14.178]
CYP725 family
  K12924 CYP725A1; taxane 10beta-hydroxylase [EC:1.14.14.105]
  K12922 CYP725A2; taxane 13alpha-hydroxylase [EC:1.14.14.106]
  K20512 CYP725A3; taxoid 14beta-hydroxylase [EC:1.14.13.146]
  K27503 CYP725A22; taxane 9alpha-hydroxylase [EC:1.14.14.185]
CYP728 family
  K28538 CYP728B35; sorgomol synthase
CYP734 family
  K15639 CYP734A1, BAS1; PHYB activation tagged suppressor 1 [EC:1.14.-.-]
CYP735 family
  K10717 CYP735A; cytokinin trans-hydroxylase
CYP736 family
  K20562 CYP736A; biphenyl-4-hydroxylase
CYP750 family
  K20563 CYP750B1; cytochrome P450 family 750 subfamily B1

[Cytochrome P450, fungi type]
CYP52 family
  K22887 CYP52M1; long-chain fatty acid omega-monooxygenase [EC:1.14.14.80]
CYP53 family
  K07824 CYP53A1; benzoate 4-monooxygenase [EC:1.14.14.92]
CYP55 family
  K15877 CYP55; fungal nitric oxide reductase [EC:1.7.1.14]
CYP59 family
  K24438 AFLN, STCS, CYP59A1; sterigmatocystin biosynthesis cytochrome P450 monooxygenase
CYP60 family
  K17645 AVNA, CYP60A1; averantin hydroxylase [EC:1.14.14.116]
  K24439 STCL, CYP60B1; versicolorin B desaturase [EC:1.14.-.-]
CYP61 family
  K09831 ERG5, CYP61A; sterol 22-desaturase [EC:1.14.19.41]
CYP62 family
  K24440 STCB, CYP62A1; averufin monooxygenase [EC:1.14.-.-]
CYP64 family
  K17651 ORDA, CYP64A; aflatoxin B synthase [EC:1.14.14.117]
CYP68 family
  K12917 P450I, CYP68A; cytochrome P450 monooxygenase 1
  K12918 P450II, CYP68B; cytochrome P450 monooxygenase 2
  K28734 CYP68L; progesterone 11alpha-monooxygenase [EC:1.14.14.197]
  K20980 LOVA, CYP68R1; dihydromonacolin L/monacolin L hydroxylase [EC:1.14.14.124 1.14.14.125]
CYP69 family
  K12919 P450III, CYP69A; cytochrome P450 monooxygenase 3
CYP503 family
  K21292 CYP503; ent-kaurene oxidase [EC:1.14.14.86]
CYP504 family
  K10437 PHAA, PHACA, CYP504A1; phenylacetate 2-hydroxylase [EC:1.14.14.54]
  K10438 PHACB, CYP504B1; 3-hydroxyphenylacetate 6-hydroxylase [EC:1.14.13.63]
  K22005 CYP3; itaconate hydroxylase
CYP505 family
  K14338 cypD_E, CYP102A, CYP505; cytochrome P450 / NADPH-cytochrome P450 reductase [EC:1.14.14.1 1.6.2.4]
CYP509 family
  K28735 CYP509C12; progesterone 11alpha-monooxygenase [EC:1.14.14.197]
CYP619 family
  K21293 CYP619; cytochrome P450 family 619
CYP628 family
  K22992 CYP628; cytochrome P450 family 628
CYP653 family
  K18388 PAXP, ATMP, CYP653C; cytochrome P450 monooxygenase [EC:1.14.13.-]
CYP655 family
  K15388 APDE, CYP655; cytochrome P450 monooxygenase
CYP685 family
  K15386 APDB, CYP685A1; cytochrome P450 monooxygenase
CYP698 family
  K18389 PAXQ, ATMQ, CYP698A; cytochrome P450 monooxygenase [EC:1.14.13.-]
CYP5066 family
  K17827 FTME, CYP5066A; fumitremorgin C synthase [EC:1.14.19.71]
CYP5067 family
  K17826 FTMG, CYP5067A; fumitremorgin C monooxygenase [EC:1.14.14.119]
CYP5076 family
  K17475 FTMC, CYP5076C; tryprostatin B 6-hydroxylase [EC:1.14.14.118]
CYP5081 family
  K21445 CYP5081A1, HELB1; helvolic acid biosynthesis cytochrome P450 monooxygenase
  K22726 CYP5081B1, HELB2; helvolic acid biosynthesis cytochrome P450 monooxygenase
  K22727 CYP5081C1, HELB4; helvolic acid biosynthesis cytochrome P450 monooxygenase
  K22728 CYP5081D1, HELB3; helvolic acid biosynthesis cytochrome P450 monooxygenase
CYP5136 family
  K21475 CYP5136A3; alkylphenol/PAH-inducible cytochrome P450 monooxygenase

[Cytochrome P450, bacteria type]
CYP101 family
  K21569 camC, CYP101A1; camphor 5-monooxygenase [EC:1.14.15.1]
CYP102 family
  K14338 cypD_E, CYP102A, CYP505; cytochrome P450 / NADPH-cytochrome P450 reductase [EC:1.14.14.1 1.6.2.4]
CYP103 family
  K21033 virH1, CYP103; cytochrome P450 family 103
CYP104 family
  K21034 virH2, CYP104; cytochrome P450 family 104
CYP105 family
  K21146 CYP105A1; vitamin D 1,25-hydroxylase [EC:1.14.15.22]
  K17876 CYP105D; pentalenic acid synthase [EC:1.14.15.11]
  K21035 fas1, CYP105E1; cytochrome P450 family 105 subfamily E polypeptide 1
  K15991 tylHI, CYP105L1; 20-oxo-5-O-mycaminosyltylactone 23-monooxygenase [EC:1.14.15.34]
  K24292 mycCI, CYP105L2; mycinamicin VIII C21 methyl hydroxylase [EC:1.14.-.-]
CYP106 family
  K21114 CYP106A2; steroid 15beta-monooxygenase [EC:1.14.15.8]
  K21113 CYP106; cytochrome P450 family 106
CYP107 family
  K14366 eryF, CYP107A; 6-deoxyerythronolide B hydroxylase [EC:1.14.15.35]
  K21115 CYP107B1; cytochrome P450 family 107 subfamily B1
  K24389 vdh, CYP107BR1; vitamin D3 1,25-hydroxylase [EC:1.14.15.-]
  K16008 oleP, CYP107D; cytochrome P450 monooxygenase OleP
  K24390 mycG, CYP107E1; mycinamicin IV hydroxylase/epoxidase [EC:1.14.-.-]
  K16593 bioI, CYP107H; pimeloyl-[acyl-carrier protein] synthase [EC:1.14.14.46]
  K15468 pksS, CYP107K1; cytochrome P450 family 107 subfamily K polypeptide 1
  K16006 pikC, CYP107L; pikromycin synthase [EC:1.14.15.33]
CYP108 family
  K24391 P450terp, CYP108; alpha-terpineol hydroxylase
CYP109 family
  K23138 CYP109; cytochrome P450 family 109 [EC:1.14.-.-]
CYP110 family
  K23139 CYP110; cytochrome P450 family 110 [EC:1.14.-.-]
CYP111 family
  K05525 linC, CYP111A; linalool 8-monooxygenase [EC:1.14.14.84]
CYP112 family
  K21116 CYP112A; cytochrome P450 family 112 subfamily A
CYP113 family
  K14370 eryK, CYP113A; erythromycin 12 hydroxylase [EC:1.14.13.154]
  K15992 tylI, CYP113B; cytochrome P450 TylI
CYP114 family
  K21117 CYP114; cytochrome P450 family 114
CYP117 family
  K21118 CYP117A; cytochrome P450 family 117 subfamily A
CYP119 family
  K21201 CYP119; cytochrome P450 family 119 [EC:1.11.1.7]
CYP120 family
  K24392 CYP120A1; retinoid hydroxylase
CYP121 family
  K17483 cyp121, CYP121A; mycocyclosin synthase [EC:1.14.19.70]
CYP124 family
  K20497 CYP124; methyl-branched lipid omega-hydroxylase [EC:1.14.15.14]
CYP125 family
  K15981 CYP125A; cholest-4-en-3-one 26-monooxygenase [EC:1.14.15.29]
CYP128 family
  K21199 CYP128; beta-dihydromenaquinone-9 omega-hydroxylase [EC:1.14.15.27]
CYP129 family
  K15955 doxA, CYP129A; 13-deoxydaunorubicin hydroxylase [EC:1.14.13.181]
CYP130 family
  K21119 CYP130; cytochrome P450 family 130
CYP134 family
  K17474 CYP134A, cypX; pulcherriminic acid synthase [EC:1.14.15.13]
CYP135 family
  K24241 CYP135; cytochrome P450 family 135 [EC:1.14.-.-]
CYP138 family
  K24192 CYP138; cytochrome P450 family 138 [EC:1.14.-.-]
CYP140 family
  K20789 CYP140A7; cytochrome P450 hydroxylase [EC:1.14.-.-]
CYP142 family
  K16046 CYP142; cholest-4-en-3-one 26-monooxygenase [EC:1.14.15.28]
CYP144 family
  K21200 CYP144; cytochrome P450 family 144
CYP147 family
  K23811 CYP147G1; fatty acid omega-hydroxylase [EC:1.14.-.-]
CYP150 family
  K23812 CYP150A5; cytochrome P450 family 150 subfamily A5 [EC:1.14.-.-]
CYP152 family
  K15629 CYP152A; fatty-acid peroxygenase [EC:1.11.2.4]
CYP158 family
  K19628 CYP158A1; biflaviolin synthase [EC:1.14.19.69]
  K13074 CYP158A2; biflaviolin synthase [EC:1.14.19.69]
CYP161 family
  K17476 penM, pntM, CYP161C; pentalenolactone synthase [EC:1.14.19.8]
CYP163 family
  K12702 novI, CYP163A; novobiocin biosynthesis protein NovI
CYP165 family
  K16445 cepE, oxyA, CYP165A3; oxidation protein CepE
  K16446 cepF, oxyB, CYP165B3; oxidation protein CepF
  K16447 cepG, oxyC, CYP165C4; oxidation protein CepG
CYP170 family
  K12645 CYP170A; epi-isozizaene 5-monooxygenase / beta-farnesene synthase [EC:1.14.15.39 4.2.3.47]
CYP171 family
  K14372 aveE, CYP171A; cytochrome P450 hydroxylase [EC:1.14.-.-]
CYP175 family
  K22492 CYP175A; beta-carotene 3-hydroxylase [EC:1.14.15.24]
CYP176 family
  K21120 P450cin, CYP176A1; 1,8-cineole 2-endo-monooxygenase [EC:1.14.14.133]
CYP183 family
  K15907 ptlI, CYP183A; pentalenene oxygenase [EC:1.14.15.32]
CYP199 family
  K22553 CYP199A2; 4-methoxybenzoate monooxygenase (O-demethylating) [EC:1.14.99.15]
CYP260 family
  K27595 CYP260A1; C-19 steroid 1alpha-hydroxylase [EC:1.14.15.19]

Name of this hierarchy: Cytochrome P450
KEGG BRITE hierarchy ko00199
